Relations of Homo sapiens FAM72B in Comparative Toxicogenomics Database, through Pathway Commons

FAM72B is affected by 2-palmitoylglycerol [PMID 37199045]; Arsenic [PMID 32525701]; N-Nitrosopyrrolidine [PMID 32234424]; O-methyleugenol [PMID 32234424]; aflatoxin B1 [PMID 27153756, 32234424]; all-trans-retinoic acid [PMID 33167477]; benzo[a]pyrene diol epoxide I [PMID 20382639]; bis(2-chloroethyl) sulfide [PMID 25102026]; bisphenol A [PMID 29275510]; cisplatin [PMID 27594783]; perfluorooctanoic acid [PMID 36326898]; sulforaphane [PMID 31838189]; sunitinib [PMID 31533062]; zoledronic acid [PMID 24714768].